MNXR97194: Fatty acid intracellular transport

Reaction: (4Z,7Z,10Z,13Z,16Z)-docosapentaenoyl-CoA [side 1] = (4Z,7Z,10Z,13Z,16Z)-docosapentaenoyl-CoA [side 2]
Mass and charge balanced. Transport between compartments.

The same reaction in each source database:
- BiGG DCSPTN1COAtx (Fatty acid intracellular transport): Docosa-4,7,10,13,16-pentaenoyl coenzyme A [peroxisome] = Docosa-4,7,10,13,16-pentaenoyl coenzyme A [cytosol]
- VMH DCSPTN1COAtx: docosa-4,7,10,13,16-pentaenoyl coenzyme A [cytosol] => docosa-4,7,10,13,16-pentaenoyl coenzyme A [peroxisome]
